Organism: Homo sapiens
Source: OmniPath curated transcription factor targets

Targets, with the resources that list them (3):
- MDM2 (MDM2 proto-oncogene): TRRUST; PMID 15851483
- BAX (BCL2 associated X, apoptosis regulator): TRRUST; PMID 15851483
- CDKN1A (cyclin dependent kinase inhibitor 1A): TRRUST; PMID 15851483

Transcription factor: MLLT10 (MLLT10 histone lysine methyltransferase DOT1L cofactor)
